OR2AT4: pathway-derived functional interactions
Reactome functional interaction network. Organism: Homo sapiens.

- OR2AT4 is functionally linked, without direction, to [same complex, shared input] GNAL, GNB1, GNG13.